Curated chemical-gene interactions, Comparative Toxicogenomics Database
Organism: Danio rerio

The compound results in increased expression of mRNA:
- cxcl18b, cxcl8a, il4, irak4, myd88, nos2a, rela, ticam1, tnfa, traf6 (PMID 36617718)

Effects on cell and tissue processes:
- the compound results in increased detection of oxidative stress, in Embryo, Nonmammalian (PMID 36617718)
- [the compound results in increased detection of oxidative stress] which results in increased abundance of Malondialdehyde, in Embryo, Nonmammalian (PMID 36617718)
- [the compound results in increased detection of oxidative stress] which results in increased abundance of Nitric Oxide, in Embryo, Nonmammalian (PMID 36617718)
- the compound affects embryo development, in Embryo, Nonmammalian, Heart (PMID 36617718)
- the compound affects embryo development, in Embryo, Nonmammalian, Skeleton (PMID 36617718)

Compound: isoliquiritigenin (MeSH C040920)
